Organism: Escherichia coli (strain K12 / DH10B)

Sub-pathway: 7,8-dihydroneopterin triphosphate from GTP
Step 1 of 1: GTP cyclohydrolase 1, gene folE (ECDH10B_2310), UniProt B1X7P1, EC 3.5.4.16
  GTP + H2O = 7,8-dihydroneopterin 3'-triphosphate + formate + H(+) [RHEA:17473]
  Evidence for the pathway: by sequence model

Pathway: 7,8-dihydroneopterin triphosphate biosynthesis (cofactor biosynthesis) in Escherichia coli (strain K12 / DH10B).
